# PhnR2 regulon

Organism: Ralstonia eutropha H16
Source: RegPrecise 3
Regulator type: Transcription factor
Size: 7 genes in 2 operons
Method: comparative genomics reconstruction; positions are relative to the first gene's start codon

Regulated operons:
- phnS-phnT-phnUV-phnW. Site: ATTGTCAACAAT at -192 (score 5.2). Genes: phnS (H16_B1950): 2-aminoethylphosphonate ABC transporter, periplasmic binding component (TC 3.A.1.9.1); phnT (H16_B1951): 2-aminoethylphosphonate ABC transporter, ATP-binding protein (TC 3.A.1.9.1); phnUV (H16_B1952): A2-aminoethylphosphonate ABC transporter, permease protein (TC 3.A.1.9.1); phnW (H16_B1953): 2-aminoethylphosphonate:pyruvate aminotransferase (EC 2.6.1.37).
- phnR2-h16_B1948-h16_B1947. Site: ATTGTTGACAAT at -83 (score 5.2). Genes: phnR2 (H16_B1949): 2-aminoethylphosphonate uptake and metabolism regulator, GntR family; h16_B1948 (H16_B1948): Phosphonoacetate hydrolase (EC 3.11.1.2); h16_B1947 (H16_B1947): Aldehyde dehydrogenase.

Biological process: 2-aminoethylphosphonate utilization
Effector: 2-aminoethylphosphonate
Regulator family: GntR/Others
Regulator locus tag: H16_B1949
Regulog: PhnR2 - Ralstonia
